Naphthyl-2-methyl-succinyl-CoA (cpd09819) in ModelSEED biochemistry

formula C36H43N7O19P3S, charge -5, mass 1003.0; SMILES CC(C)(COP(=O)([O-])OP(=O)([O-])OC[C@H]1O[C@@H](n2cnc3c(N)ncnc32)[C@H](O)[C@@H]1OP(=O)([O-])[O-])[C@@H](O)C(=O)NCCC(=O)NCCSC(=O)C(CC(=O)[O-])Cc1ccc2ccccc2c1; InChIKey BLFNYMNSRZKVBB-JIFARLPCSA-I

KEGG C14116

Formed in:
- Succinyl-CoA + Naphthyl-2-methyl-succinic acid <=> Succinate + Naphthyl-2-methyl-succinyl-CoA (rxn04713, EC 2.8.3.-)
- Naphthyl-2-methyl-succinyl-CoA [inside] <=> Naphthyl-2-methyl-succinyl-CoA [outside] (rxn31843)
Consumed in:
- Naphthyl-2-methyl-succinyl-CoA <=> 2 H+ + Naphthyl-2-methylene-succinyl-CoA (rxn04714, EC 1.3.99.-)